A KEGG ortholog group

Pathways:
- map04900 (map04900)
- Thyroid hormone synthesis (map04918)

Diseases:
- Thyroid cancer (H00032)
- Congenital primary aphakia (H00676)
- Familial thoracic aortic aneurysm and dissection (H00801)
- Bamforth-Lazarus syndrome (H01040)
- Anterior segment dysgenesis (H01159)
- Cataract (H01202)

Functional classification:
- KEGG Orthology (KO) > Brite Hierarchies > Protein families: genetic information processing > Transcription factors
- Transcription factors > Eukaryotic type > Helix-turn-helix > Fork head/winged helix other regulators

Name of this ortholog: forkhead box protein E
KEGG ortholog K09398
Symbol: FOXE

Genes in model organisms:
- Homo sapiens (human): FOXE3, FOXE1
- Mus musculus (house mouse): Foxe1, Foxe3
- Rattus norvegicus (rat): Foxe3, Foxe1
- Danio rerio (zebrafish): foxe1, foxe3

References:
- Castanet M and Polak M. Spectrum of Human Foxe1/TTF2 Mutations. Horm Res Paediatr 73:423-9 (2010) doi:10.1159/000281438
- Kenyon KL et al. A novel fork head gene mediates early steps during Xenopus lens formation. Development 126:5107-16 (1999)
